Source: MetaCyc pathway diagram

Processes:
1. dimethyl sulfoxide [outer membrane-bounded periplasmic space] + MQH2 [plasma membrane] => dimethyl sulfide [outer membrane-bounded periplasmic space] + H2O [outer membrane-bounded periplasmic space] + MQ [plasma membrane]
2. 5 H+ + MQ [plasma membrane] + NADH => 4 H+ [outer membrane-bounded periplasmic space] + NAD+ + MQH2 [plasma membrane]
   catalysed by: NDH-1 (NuoF, NuoH, NuoB, NuoI, NuoJ, NuoC, NuoM, NuoE, NuoG, NuoN, NuoL, NuoK, NuoA)

Pathway name: NADH to dimethyl sulfoxide electron transfer

Identifier: PWY0-1348
